NM4-C16
Type: peptide

Targets:
1. NMU1 receptor [NMUR1] (agonist, full agonist; pEC50 6.3; human; PMID 26204509)
2. NMU2 receptor [NMUR2] (agonist, full agonist; pIC50 6.1; human; PMID 26204509)